dUMP(2-) (Homo sapiens): relations recorded in Recon X
The pairs below are inferred automatically from reactions and complexes. Any citations are for those, not for the pair itself.

dUMP(2-) is produced from 2'-deoxycytosine 5'-monophosphate(2-) [PMID 7642519, 7685356, 8448179]; 2'-deoxyuridine [PMID 1063125, 1597187, 2026611, 9342341, 9989599, 11812127 and 1 more]; dGTP [PMID 11812127]; dUDP(3-) [PMID 18469, 17999954]; dUTP [PMID 8631816, 9070952, 12799180].
dUMP(2-) is used to produce 2'-deoxycytosine 5'-monophosphate(2-) [PMID 7642519, 7685356]; 2'-deoxyuridine [PMID 2157703, 2344353, 9428647, 10364222, 10681516, 10899995 and 9 more]; dGTP [PMID 11812127]; dTMP [PMID 2243092, 14967037]; dUDP(3-) [PMID 18469, 17999954]; dihydrofolate(2-) [PMID 2243092, 2656695, 11278511, 14967037].
dUMP(2-) reacts with (6R)-5,10-methylenetetrahydrofolate(2-) [PMID 2243092, 14967037]; ammonium [PMID 7642519, 7685356]; dGDP(3-) [PMID 11812127].